KCNH7: pathway-derived functional interactions
Reactome functional interaction network. Organism: Homo sapiens.

- KCNH7 is functionally linked, without direction, to [same complex] KCNAB1, KCNAB2, KCNAB3.